Pathway figure: Damage-Associated Molecular Patterns (DAMPs) in Retinal Disorders
Paper: Damage-Associated Molecular Patterns (DAMPs) in Retinal Disorders. Binapani Mahaling, et al. Int J Mol Sci. 2022 Mar;23(5):2591. PMC8910759, F4
Possible Homo sapiens genes, matched automatically to the figure's text: CD14, MYD88, TLR2, TLR4, IRAK4, IRAK1, TRAF6, IRAK2, ST2, IL1R1, IL33, IL1RAP, SYK

Caption: Overview of DAMPS activating other pathways: (a) In CD14-dependent pathway, DAMPs such as biglycan, versican, HSP60, and HSP70 activate TLR2, whereas DAMPs such as biglycan, HSP60, HSP70, S100A8, and S100A9) activate TLR4 signaling. After TLRs become activated, they dimerize and recruit downstream adaptor molecules, such as myeloid differentiation primary-response protein 88 (MyD88), initiating downstream signaling cascades that converge at NFκB and AP1 and leading to the transcription of inflammatory factors; (b) in ILR1/ST2 signaling pathway, DAMPs such as IL-1α and IL-33 can signal through IL1R1/IL1RAP. IL-1 or IL-33 activate the heterodimeric signaling receptor complex formation of IL1R1/IL1RAP, which creates the scaffold for MyD88 dimerization converging to NFκB pathway; (c) in CD91 signaling pathway, DAMPs such as calreticulin, HSP60, and HSP70 interact with CD91, which leads to endocytosis of calreticulin or HSPs and proteosome degradation, and cross-presentation of the chaperoned antigens culminating in co-stimulation of T cells; (d) in DNGR1 signaling pathway, F-actin interacts with DNGR1, which signals through the spleen tyrosine kinase (SYK), diverting phagocytosed cargo toward endosomal compartments, leading to cross-presentation and generation of resident memory CD8+ T cells.
